hsa-miR-3935
Homo sapiens, miRTarBase

Content: experimentally tested microRNA to target interactions; genes are those of the organism named

Weak evidence from HITS-CLIP, PMID 19536157 (1):
NUP50

Weak evidence from HITS-CLIP, PMID 21572407 (1):
STAM

Weak evidence from HITS-CLIP, PMID 23313552 (5):
EEIG2 CHD9 RNF115 DNAJB9 SRSF2

Weak evidence from HITS-CLIP, PMID 27418678 (1):
- LHFPL6 (LHFPL tetraspan subfamily member 6)

Weak evidence from PAR-CLIP, PMID 20371350 (11):
- LLPH (LLP homolog, long-term synaptic facilitation factor)
- SRSF11 (serine and arginine rich splicing factor 11)
- TRIM71 (tripartite motif containing 71)
- MCTS1 (MCTS1 re-initiation and release factor)
- CAPZA1 (capping actin protein of muscle Z-line subunit alpha 1)
- ZNF322P1 (zinc finger protein 322 pseudogene 1)
- MAP3K21 (mitogen-activated protein kinase kinase kinase 21)
- RCC2 (regulator of chromosome condensation 2)
- BACH1 (BTB domain and CNC homolog 1)
- ZNF449 (zinc finger protein 449)
- PCDH11X (protocadherin 11 X-linked)

Weak evidence from PAR-CLIP, PMID 21572407 (11):
BAG4, BLOC1S6, ERH, FGF2, H2BC5, IGF2BP1, MAPK6, NXPE3, PCDH11Y, PGRMC1, TVP23C

Weak evidence from PAR-CLIP, PMID 22012620 (4):
RPRD2 NUDT21 KLHL15 SPA17

Weak evidence from PAR-CLIP, PMID 22100165 (2):
DGKH TBX18

Weak evidence from PAR-CLIP, PMID 23446348 (10):
- AKAP12 (A-kinase anchoring protein 12)
- ARPP19 (cAMP regulated phosphoprotein 19)
- CREBRF (CREB3 regulatory factor)
- IKBKE-AS1 (IKBKE antisense RNA 1)
- PAFAH1B2 (platelet activating factor acetylhydrolase 1b catalytic subunit 2)
- PHEX (phosphate regulating endopeptidase X-linked)
- TNRC6A (trinucleotide repeat containing adaptor 6A)
- ZNF512B (zinc finger protein 512B)
- ZNF678 (zinc finger protein 678)
- ZNF805 (zinc finger protein 805)

Weak evidence from PAR-CLIP, PMID 23592263 (7):
ARL5B H2BC12 IGF1R LRRC20 MDFIC SEC62 TMED7

Weak evidence from PAR-CLIP, PMID 24398324 (2):
SLC10A7 STRN

Weak evidence from PAR-CLIP, PMID 27292025 (1):
NDUFAF3
